Pathway: peptidoglycan biosynthesis
Organism: Shewanella sp. (strain ANA-3)

Class: Cell wall biogenesis

Member: D-alanine--D-alanine ligase, gene ddl (Shewana3_2307), UniProt A0KXL7, EC 6.3.2.4
  2 D-alanine + ATP = D-alanyl-D-alanine + ADP + phosphate + H(+) [RHEA:11224]
  Cofactors: Mg(2+), Mn(2+)
  Location: Cytoplasm
  Function: Cell wall formation.
  Evidence for the pathway: by sequence model
Member: Phospho-N-acetylmuramoyl-pentapeptide-transferase, gene mraY (Shewana3_3746), UniProt A0L1P5, EC 2.7.8.13
  UDP-N-acetyl-alpha-D-muramoyl-L-alanyl-gamma-D-glutamyl-meso-2,6-diaminopimeloyl-D-alanyl-D-alanine + di-trans,octa-cis-undecaprenyl phosphate = di-trans,octa-cis-undecaprenyl diphospho-N-acetyl-alpha-D-muramoyl-L-alanyl-D-glutamyl-meso-2,6-diaminopimeloyl-D-alanyl-D-alanine + UMP [RHEA:28386]
  Cofactors: Mg(2+)
  Location: Cell inner membrane; Multi-pass membrane protein
  Function: Catalyzes the initial step of the lipid cycle reactions in the biosynthesis of the cell wall peptidoglycan: transfers peptidoglycan precursor phospho-MurNAc-pentapeptide from UDP-MurNAc-pentapeptide onto the lipid carrier undecaprenyl phosphate, yielding undecaprenyl-pyrophosphoryl-MurNAc-pentapeptide, known as lipid I.
  Evidence for the pathway: by sequence model
Member: UDP-N-acetylglucosamine 1-carboxyvinyltransferase, gene murA (Shewana3_0684), UniProt A0KT03, EC 2.5.1.7
  phosphoenolpyruvate + UDP-N-acetyl-alpha-D-glucosamine = UDP-N-acetyl-3-O-(1-carboxyvinyl)-alpha-D-glucosamine + phosphate [RHEA:18681]
  Location: Cytoplasm
  Evidence for the pathway: by sequence model
Member: UDP-N-acetylenolpyruvoylglucosamine reductase, gene murB (Shewana3_0182), UniProt A0KRK7, EC 1.3.1.98
  UDP-N-acetyl-alpha-D-muramate + NADP(+) = UDP-N-acetyl-3-O-(1-carboxyvinyl)-alpha-D-glucosamine + NADPH + H(+) [RHEA:12248]
  Cofactors: FAD
  Location: Cytoplasm
  Function: Cell wall formation.
  Evidence for the pathway: by sequence model
Member: UDP-N-acetylmuramate--L-alanine ligase, gene murC (Shewana3_3742), UniProt A0L1P1, EC 6.3.2.8
  UDP-N-acetyl-alpha-D-muramate + L-alanine + ATP = UDP-N-acetyl-alpha-D-muramoyl-L-alanine + ADP + phosphate + H(+) [RHEA:23372]
  Location: Cytoplasm
  Function: Cell wall formation.
  Evidence for the pathway: by sequence model
Member: UDP-N-acetylglucosamine--N-acetylmuramyl-(pentapeptide) pyrophosphoryl-undecaprenol N-acetylglucosamine transferase, gene murG (Shewana3_3743), UniProt A0L1P2, EC 2.4.1.227
  di-trans,octa-cis-undecaprenyl diphospho-N-acetyl-alpha-D-muramoyl-L-alanyl-D-glutamyl-meso-2,6-diaminopimeloyl-D-alanyl-D-alanine + UDP-N-acetyl-alpha-D-glucosamine = di-trans,octa-cis-undecaprenyl diphospho-[N-acetyl-alpha-D-glucosaminyl-(1->4)]-N-acetyl-alpha-D-muramoyl-L-alanyl-D-glutamyl-meso-2,6-diaminopimeloyl-D-alanyl-D-alanine + UDP + H(+) [RHEA:31227]
  Location: Cell inner membrane; Peripheral membrane protein; Cytoplasmic side
  Function: Cell wall formation. Catalyzes the transfer of a GlcNAc subunit on undecaprenyl-pyrophosphoryl-MurNAc-pentapeptide (lipid intermediate I) to form undecaprenyl-pyrophosphoryl-MurNAc-(pentapeptide)GlcNAc (lipid intermediate II).
  Evidence for the pathway: by sequence model
Member: Glutamate racemase, gene murI (Shewana3_0180), UniProt A0KRK5, EC 5.1.1.3
  L-glutamate = D-glutamate [RHEA:12813]
  Function: Provides the (R)-glutamate required for cell wall biosynthesis.
  Evidence for the pathway: by sequence model
